Reaction: (9Z)-octadecenoate (MNXM1364393) + H2O (WATER) = (12R)-hydroxy-(9Z)-octadecenoate (MNXM730616)
Not balanced or not checked.
Compounds:
- (9Z)-octadecenoate (MNXM1364393; chebi:30823), C18H33O2, charge -1, SMILES CCCCCCCC/C=C\CCCCCCCC(=O)[O-]
- H2O (WATER; mnx:WATER), H2O, charge 0, SMILES [H]O[H]
- (12R)-hydroxy-(9Z)-octadecenoate (MNXM730616; chebi:91295), C18H33O3, charge -1, SMILES CCCCCC[C@@H](O)C/C=C\CCCCCCCC(=O)[O-]

The same reaction in each source database:
- ModelSEED: H2O + Oleate = 2 H+ + Ricinoleic acid

Names: RXN-11230.c

Source identifiers: ModelSEED rxn21503
MetaNetX MNXR175966
